Ortholog: N-acetylgalactosamine kinase
KEGG ortholog K18674
Symbol: GALK2
EC: 2.7.1.157

Reactions catalysed
- N-Acetyl-D-galactosamine + ATP <=> N-Acetyl-alpha-D-galactosamine 1-phosphate + ADP (R08967)

Pathways
- Amino sugar and nucleotide sugar metabolism (map00520)
- Metabolic pathways (map01100)
- Biosynthesis of nucleotide sugars (map01250)

Functional classification
- Enzymes > 2. Transferases > 2.7  Transferring phosphorus-containing groups > 2.7.1  Phosphotransferases with an alcohol group as acceptor > 2.7.1.157  N-acetylgalactosamine kinase

Genes in model organisms
- Homo sapiens (human): GALK2
- Mus musculus (house mouse): Galk2
- Drosophila melanogaster (fruit fly): Galk
- Caenorhabditis elegans (nematode): tag-96
- Arabidopsis thaliana (thale cress): GALK
- Rattus norvegicus (rat): Galk2
- Danio rerio (zebrafish): galk2
- Oryza sativa japonica (Japanese rice): 4334679

Cross-references
- GO: 0033858

References
- Thoden JB and Holden HM. The molecular architecture of human N-acetylgalactosamine kinase. J Biol Chem 280:32784-91 (2005) doi:10.1074/jbc.M505730200
